Causal activity model. Organism: Drosophila melanogaster.

1. pyruvate dehydrogenase (acetyl-transferring) kinase activity, enabled by Pdk [sequence similarity: FB:FBrf0255270, GO_REF:0000024]
   occurs in: mitochondrion [GO_REF:0000024]
   part of: regulation of pyruvate decarboxylation to acetyl-CoA [GO_REF:0000024]
   directly negatively regulates (-) step 7 (Pdha1 pyruvate dehydrogenase (acetyl-transferring) activity) [sequence similarity: FB:FBrf0255270, GO_REF:0000024]
2. [pyruvate dehydrogenase (acetyl-transferring)]-phosphatase activity, enabled by Pdp [sequence similarity: GO_REF:0000024]
   occurs in: mitochondrion [PMID 16510868]
   part of: positive regulation of pyruvate decarboxylation to acetyl-CoA [GO_REF:0000024]
   directly positively regulates (+) step 7 (Pdha1 pyruvate dehydrogenase (acetyl-transferring) activity) [sequence similarity: FB:FBrf0255270, GO_REF:0000024]
3. pyruvate kinase activity, enabled by Pyk [mutant phenotype: PMID 17159148]
   occurs in: cytosol [PMID 14668392]
   output: pyruvate (located in cytosol) [PMID 17159148]
   part of: glycolytic process [PMID 17159148]
4. voltage-gated monoatomic anion channel activity, enabled by porin [direct assay: PMID 14695259]
   pyruvate (located in cytosol) => pyruvate [FB:FBrf0167356, PMID 14695259]
   occurs in: mitochondrial outer membrane [PMID 36517509]
   part of: mitochondrial transmembrane transport [PMID 15054101]
5. pyruvate dehydrogenase (acetyl-transferring) activity, enabled by Pdhb [sequence similarity: GO_REF:0000024]
   input: pyruvate (located in mitochondrion) [FB:FBrf0255270, GO_REF:0000024]
   occurs in: mitochondrion [PMID 29501567]
   part of: pyruvate decarboxylation to acetyl-CoA [GO_REF:0000024]
   provides input for step 8 (Dlat dihydrolipoyllysine-residue acetyltransferase activity) [sequence similarity: FB:FBrf0255270, GO_REF:0000024]
6. pyruvate transmembrane transporter activity, enabled by Mpc1 [sequence similarity: PMID 22628558]
   pyruvate => pyruvate (located in mitochondrion) [FB:FBrf0218824, PMID 22628558]
   occurs in: mitochondrial inner membrane [PMID 22628558]
   part of: pyruvate import into mitochondria [PMID 22628558]
7. pyruvate dehydrogenase (acetyl-transferring) activity, enabled by Pdha1 [sequence similarity: GO_REF:0000024]
   input: pyruvate (located in mitochondrion) [FB:FBrf0255270, GO_REF:0000024]
   occurs in: mitochondrion [PMID 16212416]
   part of: pyruvate decarboxylation to acetyl-CoA [GO_REF:0000024]
   provides input for step 8 (Dlat dihydrolipoyllysine-residue acetyltransferase activity) [sequence similarity: FB:FBrf0255270, GO_REF:0000024]
8. dihydrolipoyllysine-residue acetyltransferase activity, enabled by Dlat [sequence similarity: GO_REF:0000024]
   coenzyme A(4-) => acetyl-CoA(4-) [FB:FBrf0255270, GO_REF:0000024]
   occurs in: mitochondrion [GO_REF:0000024]
   part of: pyruvate decarboxylation to acetyl-CoA [GO_REF:0000024]
   provides input for step 9 (Dld dihydrolipoyl dehydrogenase (NADH) activity) [sequence similarity: FB:FBrf0255270, GO_REF:0000024]
9. dihydrolipoyl dehydrogenase (NADH) activity, enabled by Dld [sequence similarity: GO_REF:0000024]
   occurs in: mitochondrial matrix [GO_REF:0000024]
   part of: pyruvate decarboxylation to acetyl-CoA [GO_REF:0000024]

Gene products: Dlat, Dld, Mpc1, Pdha1, Pdhb, Pdk, Pdp, Pyk, porin

Model: pyruvate decarboxylation to acetyl-CoA (Dmel)